One subsystem of ic_1306, a genome-scale metabolic model of Escherichia coli CFT073: 132 reactions and 49 genes.

1. 3-oxoacyl-[acyl-carrier-protein] reductase (n-C4:0), EC 1.1.1.100
   Acetoacetyl-ACP + H+ + Nicotinamide adenine dinucleotide phosphate - reduced <=> (3R)-3-Hydroxyacyl-[acyl-carrier protein] + Nicotinamide adenine dinucleotide phosphate  (cytosol)
   Genes: C_RS05570
   MetaNetX MNXR94950

2. 3-hydroxyacyl-[acyl-carrier-protein] dehydratase (n-C4:0), EC 4.2.1.58
   (3R)-3-Hydroxyacyl-[acyl-carrier protein] => But-2-enoyl-[acyl-carrier protein] + H2O  (cytosol)
   Genes: C_RS05135 or C_RS01000
   MetaNetX MNXR94885

3. Enoyl-[acyl-carrier-protein] reductase (NADH) (n-C4:0), EC 2.3.1.-
   But-2-enoyl-[acyl-carrier protein] + H+ + Nicotinamide adenine dinucleotide - reduced => Butyryl-ACP (n-C4:0ACP) + Nicotinamide adenine dinucleotide  (cytosol)
   Genes: C_RS08245
   MetaNetX MNXR97863

4. 3-oxoacyl-[acyl-carrier-protein] synthase (n-C6:0), EC 2.3.1.86
   Butyryl-ACP (n-C4:0ACP) + H+ + Malonyl-[acyl-carrier protein] => 3-Oxohexanoyl-[acyl-carrier protein] + Acyl carrier protein + CO2  (cytosol)
   Genes: C_RS06405 or C_RS13600
   MetaNetX MNXR94963

5. 3-oxoacyl-[acyl-carrier-protein] reductase (n-C6:0), EC 2.3.1.86, 2.3.1.-, 2.3.1.85, 1.1.1.100
   3-Oxohexanoyl-[acyl-carrier protein] + H+ + Nicotinamide adenine dinucleotide phosphate - reduced <=> (R)-3-Hydroxyhexanoyl-[acyl-carrier protein] + Nicotinamide adenine dinucleotide phosphate  (cytosol)
   Genes: C_RS05570
   KEGG R04953; MetaNetX MNXR94952

6. 3-hydroxyacyl-[acyl-carrier-protein] dehydratase (n-C6:0), EC 2.3.1.85, 4.2.1.58, 2.3.1.86, 4.2.1.59, 2.3.1.-
   (R)-3-Hydroxyhexanoyl-[acyl-carrier protein] => H2O + Trans-Hex-2-enoyl-[acyl-carrier protein]  (cytosol)
   Genes: C_RS05135 or C_RS01000
   KEGG R04954; MetaNetX MNXR94887

7. Enoyl-[acyl-carrier-protein] reductase (NADH) (n-C6:0), EC 2.3.1.-
   H+ + Nicotinamide adenine dinucleotide - reduced + Trans-Hex-2-enoyl-[acyl-carrier protein] => Hexanoyl-ACP (n-C6:0ACP) + Nicotinamide adenine dinucleotide  (cytosol)
   Genes: C_RS08245
   MetaNetX MNXR97865

8. 3-oxoacyl-[acyl-carrier-protein] synthase (n-C8:0), EC 2.3.1.86
   H+ + Hexanoyl-ACP (n-C6:0ACP) + Malonyl-[acyl-carrier protein] => 3-Oxooctanoyl-[acyl-carrier protein] + Acyl carrier protein + CO2  (cytosol)
   Genes: C_RS13600 or C_RS06405
   MetaNetX MNXR94964

9. 3-oxoacyl-[acyl-carrier-protein] reductase (n-C8:0), EC 2.3.1.86, 2.3.1.-, 2.3.1.85, 1.1.1.100
   3-Oxooctanoyl-[acyl-carrier protein] + H+ + Nicotinamide adenine dinucleotide phosphate - reduced <=> (R)-3-Hydroxyoctanoyl-[acyl-carrier protein] + Nicotinamide adenine dinucleotide phosphate  (cytosol)
   Genes: C_RS05570
   KEGG R04536; MetaNetX MNXR94953

10. 3-hydroxyacyl-[acyl-carrier-protein] dehydratase (n-C8:0), EC 2.3.1.85, 4.2.1.58, 2.3.1.86, 4.2.1.61, 4.2.1.59, 2.3.1.-
   (R)-3-Hydroxyoctanoyl-[acyl-carrier protein] => H2O + Trans-Oct-2-enoyl-[acyl-carrier protein]  (cytosol)
   Genes: C_RS05135 or C_RS01000
   KEGG R04537; MetaNetX MNXR94888

11. Enoyl-[acyl-carrier-protein] reductase (NADH) (n-C8:0), EC 2.3.1.-
   H+ + Nicotinamide adenine dinucleotide - reduced + Trans-Oct-2-enoyl-[acyl-carrier protein] => Nicotinamide adenine dinucleotide + Octanoyl-ACP (n-C8:0ACP)  (cytosol)
   Genes: C_RS08245
   MetaNetX MNXR97867

12. 3-oxoacyl-[acyl-carrier-protein] synthase (n-C10:0), EC 2.3.1.86
   H+ + Malonyl-[acyl-carrier protein] + Octanoyl-ACP (n-C8:0ACP) => 3-Oxodecanoyl-[acyl-carrier protein] + Acyl carrier protein + CO2  (cytosol)
   Genes: C_RS13600 or C_RS06405
   MetaNetX MNXR94954

13. 3-oxoacyl-[acyl-carrier-protein] reductase (n-C10:0), EC 2.3.1.86, 2.3.1.-, 2.3.1.85, 1.1.1.100
   3-Oxodecanoyl-[acyl-carrier protein] + H+ + Nicotinamide adenine dinucleotide phosphate - reduced <=> (R)-3-Hydroxydecanoyl-[acyl-carrier protein] + Nicotinamide adenine dinucleotide phosphate  (cytosol)
   Genes: C_RS05570
   KEGG R04534; MetaNetX MNXR94941

14. 3-hydroxyacyl-[acyl-carrier-protein] dehydratase (n-C10:0), EC 2.3.1.85, 4.2.1.58, 4.2.1.60, 2.3.1.86, 4.2.1.61, 4.2.1.59, 2.3.1.-
   (R)-3-Hydroxydecanoyl-[acyl-carrier protein] => H2O + Trans-Dec-2-enoyl-[acyl-carrier protein]  (cytosol)
   Genes: C_RS05135 or C_RS01000
   KEGG R04535; MetaNetX MNXR94876

15. Enoyl-[acyl-carrier-protein] reductase (NADPH) (n-C10:0), EC 2.3.1.86
   H+ + Nicotinamide adenine dinucleotide phosphate - reduced + Trans-Dec-2-enoyl-[acyl-carrier protein] => Decanoyl-ACP (n-C10:0ACP) + Nicotinamide adenine dinucleotide phosphate  (cytosol)
   Genes: C_RS08245
   MetaNetX MNXR97846

16. 3-oxoacyl-[acyl-carrier-protein] synthase (n-C12:0), EC 2.3.1.86
   Decanoyl-ACP (n-C10:0ACP) + H+ + Malonyl-[acyl-carrier protein] => 3-Oxododecanoyl-[acyl-carrier protein] + Acyl carrier protein + CO2  (cytosol)
   Genes: C_RS06405 or C_RS13600
   MetaNetX MNXR94955

17. 3-oxoacyl-[acyl-carrier-protein] reductase (n-C12:0), EC 2.3.1.86, 2.3.1.-, 2.3.1.85, 1.1.1.100
   3-Oxododecanoyl-[acyl-carrier protein] + H+ + Nicotinamide adenine dinucleotide phosphate - reduced <=> (R)-3-Hydroxydodecanoyl-[acyl-carrier protein] + Nicotinamide adenine dinucleotide phosphate  (cytosol)
   Genes: C_RS05570
   KEGG R04964; MetaNetX MNXR94942

18. 3-hydroxyacyl-[acyl-carrier-protein] dehydratase (n-C12:0), EC 2.3.1.85, 4.2.1.58, 4.2.1.60, 2.3.1.86, 4.2.1.61, 4.2.1.59, 2.3.1.-
   (R)-3-Hydroxydodecanoyl-[acyl-carrier protein] => H2O + Trans-Dodec-2-enoyl-[acyl-carrier protein]  (cytosol)
   Genes: C_RS01000 or C_RS05135
   KEGG R04965; MetaNetX MNXR94877

19. Enoyl-[acyl-carrier-protein] reductase (NADH) (n-C12:0), EC 2.3.1.-
   H+ + Nicotinamide adenine dinucleotide - reduced + Trans-Dodec-2-enoyl-[acyl-carrier protein] => Dodecanoyl-ACP (n-C12:0ACP) + Nicotinamide adenine dinucleotide  (cytosol)
   Genes: C_RS08245
   MetaNetX MNXR97847

20. 3-oxoacyl-[acyl-carrier-protein] synthase (n-C14:0), EC 2.3.1.86
   Dodecanoyl-ACP (n-C12:0ACP) + H+ + Malonyl-[acyl-carrier protein] => 3-Oxotetradecanoyl-[acyl-carrier protein] + Acyl carrier protein + CO2  (cytosol)
   Genes: C_RS13600 or C_RS06405
   MetaNetX MNXR94957

21. 3-oxoacyl-[acyl-carrier-protein] reductase (n-C14:0), EC 2.3.1.86, 2.3.1.-, 2.3.1.85, 1.1.1.100
   3-Oxotetradecanoyl-[acyl-carrier protein] + H+ + Nicotinamide adenine dinucleotide phosphate - reduced <=> (R)-3-Hydroxytetradecanoyl-[acyl-carrier protein] + Nicotinamide adenine dinucleotide phosphate  (cytosol)
   Genes: C_RS05570
   KEGG R04566; MetaNetX MNXR94944

22. 3-hydroxyacyl-[acyl-carrier-protein] dehydratase (n-C14:0), EC 2.3.1.85, 2.3.1.86, 4.2.1.61, 4.2.1.59, 2.3.1.-
   (R)-3-Hydroxytetradecanoyl-[acyl-carrier protein] => H2O + Trans-Tetradec-2-enoyl-[acyl-carrier protein]  (cytosol)
   Genes: C_RS05135 or C_RS01000
   KEGG R04568; MetaNetX MNXR94879

23. Enoyl-[acyl-carrier-protein] reductase (NADH) (n-C14:0), EC 2.3.1.-
   H+ + Nicotinamide adenine dinucleotide - reduced + Trans-Tetradec-2-enoyl-[acyl-carrier protein] => Myristoyl-ACP (n-C14:0ACP) + Nicotinamide adenine dinucleotide  (cytosol)
   Genes: C_RS08245
   MetaNetX MNXR97851

24. 3-oxoacyl-[acyl-carrier-protein] synthase (n-C16:0), EC 2.3.1.86
   H+ + Malonyl-[acyl-carrier protein] + Myristoyl-ACP (n-C14:0ACP) => 3-Oxohexadecanoyl-[acyl-carrier protein] + Acyl carrier protein + CO2  (cytosol)
   Genes: C_RS13600 or C_RS06405
   MetaNetX MNXR94959

25. 3-oxoacyl-[acyl-carrier-protein] reductase (n-C16:0), EC 2.3.1.86, 2.3.1.-, 2.3.1.85, 1.1.1.100
   3-Oxohexadecanoyl-[acyl-carrier protein] + H+ + Nicotinamide adenine dinucleotide phosphate - reduced <=> R-3-hydroxypalmitoyl-[acyl-carrier protein] + Nicotinamide adenine dinucleotide phosphate  (cytosol)
   Genes: C_RS05570
   KEGG R04543; MetaNetX MNXR94946

26. 3-hydroxyacyl-[acyl-carrier-protein] dehydratase (n-C16:0), EC 2.3.1.85, 2.3.1.86, 4.2.1.61, 4.2.1.59, 2.3.1.-
   R-3-hydroxypalmitoyl-[acyl-carrier protein] => H2O + Trans-Hexadec-2-enoyl-[acyl-carrier protein]  (cytosol)
   Genes: C_RS05135 or C_RS01000
   KEGG R04544; MetaNetX MNXR94881

27. Enoyl-[acyl-carrier-protein] reductase (NADH) (n-C16:0), EC 1.3.1.9
   H+ + Nicotinamide adenine dinucleotide - reduced + Trans-Hexadec-2-enoyl-[acyl-carrier protein] => Nicotinamide adenine dinucleotide + Palmitoyl-ACP (n-C16:0ACP)  (cytosol)
   Genes: C_RS08245
   MetaNetX MNXR97855

28. 3-oxoacyl-[acyl-carrier-protein] synthase (n-C18:0), EC 2.3.1.41
   H+ + Malonyl-[acyl-carrier protein] + Palmitoyl-ACP (n-C16:0ACP) => 3-Oxooctadecanoyl-[acyl-carrier protein] + Acyl carrier protein + CO2  (cytosol)
   Genes: C_RS06405 or C_RS13600
   MetaNetX MNXR94961

29. 3-oxoacyl-[acyl-carrier-protein] reductase (n-C18:0), EC 1.1.1.100
   3-Oxooctadecanoyl-[acyl-carrier protein] + H+ + Nicotinamide adenine dinucleotide phosphate - reduced <=> (R)-3-Hydroxyoctadecanoyl-[acyl-carrier protein] + Nicotinamide adenine dinucleotide phosphate  (cytosol)
   Genes: C_RS05570
   MetaNetX MNXR94948

30. 3-hydroxyacyl-[acyl-carrier-protein] dehydratase (n-C18:0), EC 4.2.1.61, 4.2.1.-, 2.3.1.-
   (R)-3-Hydroxyoctadecanoyl-[acyl-carrier protein] => H2O + Trans-octadec-2-enoyl-[acyl-carrier protein]  (cytosol)
   Genes: C_RS05135 or C_RS01000
   KEGG R07764; MetaNetX MNXR94883

31. Enoyl-[acyl-carrier-protein] reductase (NADPH) (n-C18:0), EC 1.3.1.10
   H+ + Nicotinamide adenine dinucleotide phosphate - reduced + Trans-octadec-2-enoyl-[acyl-carrier protein] => Nicotinamide adenine dinucleotide phosphate + Octadecanoyl-ACP (n-C18:0ACP)  (cytosol)
   Genes: C_RS08245
   MetaNetX MNXR97860

32. Enoyl-[acyl-carrier-protein] reductase (NADH) (n-C18:0), EC 1.3.1.9
   H+ + Nicotinamide adenine dinucleotide - reduced + Trans-octadec-2-enoyl-[acyl-carrier protein] => Nicotinamide adenine dinucleotide + Octadecanoyl-ACP (n-C18:0ACP)  (cytosol)
   Genes: C_RS08245
   MetaNetX MNXR97859

33. Acyl-[acyl-carrier-protein] synthetase (n-C14:0), EC 6.2.1.20
   Acyl carrier protein + ATP + Tetradecanoate (n-C14:0) => AMP + Myristoyl-ACP (n-C14:0ACP) + Diphosphate  (cytosol)
   Genes: C_RS16290 and C_RS06400
   MetaNetX MNXR95138

34. Fatty-acyl-ACP hydrolase, EC 3.1.2.14
   H2O + Myristoyl-ACP (n-C14:0ACP) => Acyl carrier protein + H+ + Tetradecanoate (n-C14:0)  (cytosol)
   Genes: C_RS02370
   MetaNetX MNXR99089

35. Acyl-[acyl-carrier-protein] synthetase  (n-C14:1), EC 6.2.1.20
   Acyl carrier protein + ATP + Tetradecenoate (n-C14:1) => AMP + Diphosphate + Cis-tetradec-7-enoyl-[acyl-carrier protein] (n-C14:1)  (cytosol)
   Genes: C_RS16290 and C_RS06400
   MetaNetX MNXR95141

36. 3-oxoacyl-[acyl-carrier-protein] synthase (n-C16:1), EC 2.3.1.41
   H+ + Malonyl-[acyl-carrier protein] + Cis-tetradec-7-enoyl-[acyl-carrier protein] (n-C14:1) => 3-oxo-cis-palm-9-eoyl-[acyl-carrier protein] + Acyl carrier protein + CO2  (cytosol)
   Genes: C_RS13600
   MetaNetX MNXR94960

37. 3-oxoacyl-[acyl-carrier-protein] reductase (n-C16:1), EC 1.1.1.100
   3-oxo-cis-palm-9-eoyl-[acyl-carrier protein] + H+ + Nicotinamide adenine dinucleotide phosphate - reduced => (R)-3-hydroxy-cis-palm-9-eoyl-[acyl-carrier protein] + Nicotinamide adenine dinucleotide phosphate  (cytosol)
   Genes: C_RS05570
   MetaNetX MNXR94947

38. 3-hydroxyacyl-[acyl-carrier-protein] dehydratase (n-C16:1), EC 4.2.1.61
   (R)-3-hydroxy-cis-palm-9-eoyl-[acyl-carrier protein] => H2O + Trans-3-cis-9-palmitoleoyl-[acyl-carrier protein]  (cytosol)
   Genes: C_RS01000 or C_RS05135
   MetaNetX MNXR94882

39. Enoyl-[acyl-carrier-protein] reductase (NADH) (n-C16:1), EC 1.3.1.9
   H+ + Nicotinamide adenine dinucleotide - reduced + Trans-3-cis-9-palmitoleoyl-[acyl-carrier protein] => Cis-hexadec-9-enoyl-[acyl-carrier protein] (n-C16:1) + Nicotinamide adenine dinucleotide  (cytosol)
   Genes: C_RS08245
   MetaNetX MNXR97857

40. 3-oxoacyl-[acyl-carrier-protein] synthase (n-C18:1), EC 2.3.1.179
   H+ + Cis-hexadec-9-enoyl-[acyl-carrier protein] (n-C16:1) + Malonyl-[acyl-carrier protein] => 3-oxo-cis-vacc-11-enoyl-[acyl-carrier protein] + Acyl carrier protein + CO2  (cytosol)
   Genes: C_RS06405
   MetaNetX MNXR94962

41. 3-oxoacyl-[acyl-carrier-protein] reductase (n-C18:1), EC 1.1.1.100
   3-oxo-cis-vacc-11-enoyl-[acyl-carrier protein] + H+ + Nicotinamide adenine dinucleotide phosphate - reduced => (R)-3-hydroxy-cis-vacc-11-enoyl-[acyl-carrier protein] + Nicotinamide adenine dinucleotide phosphate  (cytosol)
   Genes: C_RS05570
   MetaNetX MNXR94949

42. 3-hydroxyacyl-[acyl-carrier-protein] dehydratase (n-C18:1), EC 4.2.1.61
   (R)-3-hydroxy-cis-vacc-11-enoyl-[acyl-carrier protein] => H2O + Trans-3-cis-11-vacceoyl-[acyl-carrier protein]  (cytosol)
   Genes: C_RS05135 or C_RS01000
   MetaNetX MNXR94884

43. Enoyl-[acyl-carrier-protein] reductase (NADH) (n-C18:1), EC 1.3.1.9
   H+ + Nicotinamide adenine dinucleotide - reduced + Trans-3-cis-11-vacceoyl-[acyl-carrier protein] => Nicotinamide adenine dinucleotide + Cis-octadec-11-enoyl-[acyl-carrier protein] (n-C18:1)  (cytosol)
   Genes: C_RS08245
   MetaNetX MNXR97861

44. Enoyl-[acyl-carrier-protein] reductase (NADPH) (n-C18:1), EC 1.3.1.10
   H+ + Nicotinamide adenine dinucleotide phosphate - reduced + Trans-3-cis-11-vacceoyl-[acyl-carrier protein] => Nicotinamide adenine dinucleotide phosphate + Cis-octadec-11-enoyl-[acyl-carrier protein] (n-C18:1)  (cytosol)
   Genes: C_RS08245
   MetaNetX MNXR97862

45. Acyl-[acyl-carrier-protein] synthetase  (n-C16:0), EC 6.2.1.20
   Acyl carrier protein + ATP + Hexadecanoate (n-C16:0) => AMP + Palmitoyl-ACP (n-C16:0ACP) + Diphosphate  (cytosol)
   Genes: C_RS16290 and C_RS06400
   MetaNetX MNXR95142

46. Fatty-acyl-ACP hydrolase, EC 3.1.2.14
   H2O + Palmitoyl-ACP (n-C16:0ACP) => Acyl carrier protein + H+ + Hexadecanoate (n-C16:0)  (cytosol)
   Genes: C_RS02370
   MetaNetX MNXR99097

47. Acyl-[acyl-carrier-protein] synthetase  (n-C16:1)
   Acyl carrier protein + ATP + Hexadecenoate (n-C16:1) => AMP + Cis-hexadec-9-enoyl-[acyl-carrier protein] (n-C16:1) + Diphosphate  (cytosol)
   Genes: C_RS16290 and C_RS06400
   MetaNetX MNXR95143

48. Fatty-acyl-ACP hydrolase, EC 3.1.2.14
   H2O + Cis-hexadec-9-enoyl-[acyl-carrier protein] (n-C16:1) => Acyl carrier protein + H+ + Hexadecenoate (n-C16:1)  (cytosol)
   Genes: C_RS02370
   MetaNetX MNXR99103

49. Acyl-[acyl-carrier-protein] synthetase  (n-C18:1)
   Acyl carrier protein + ATP + Octadecenoate (n-C18:1) => AMP + Cis-octadec-11-enoyl-[acyl-carrier protein] (n-C18:1) + Diphosphate  (cytosol)
   Genes: C_RS16290 and C_RS06400
   MetaNetX MNXR95144

50. Acyl-[acyl-carrier-protein] synthetase  (n-C18:0), EC 6.2.1.20
   Acyl carrier protein + ATP + Octadecanoate (n-C18:0) => AMP + Octadecanoyl-ACP (n-C18:0ACP) + Diphosphate  (cytosol)
   Genes: C_RS16290 and C_RS06400
   MetaNetX MNXR95145

51. Acyl-[acyl-carrier-protein] synthetase  (n-C12:0), EC 6.2.1.
   Acyl carrier protein + ATP + Dodecanoate (n-C12:0) => AMP + Dodecanoyl-ACP (n-C12:0ACP) + Diphosphate  (cytosol)
   Genes: C_RS16290 and C_RS06400
   MetaNetX MNXR95146

52. Fatty-acyl-ACP hydrolase, EC 3.1.2.21
   Dodecanoyl-ACP (n-C12:0ACP) + H2O => Acyl carrier protein + Dodecanoate (n-C12:0) + H+  (cytosol)
   Genes: C_RS02370
   MetaNetX MNXR99087

53. Acyl-[acyl-carrier-protein] synthetase  (n-C10:0), EC 6.2.1.20
   Acyl carrier protein + ATP + Decanoate (n-C10:0) => AMP + Decanoyl-ACP (n-C10:0ACP) + Diphosphate  (cytosol)
   Genes: C_RS16290 and C_RS06400
   MetaNetX MNXR95147

54. Fatty-acyl-ACP hydrolase, EC 3.1.2.21
   Decanoyl-ACP (n-C10:0ACP) + H2O => Acyl carrier protein + Decanoate (n-C10:0) + H+  (cytosol)
   Genes: C_RS02370
   MetaNetX MNXR99086

55. Acyl-[acyl-carrier-protein] synthetase  (n-C8:0), EC 6.2.1.
   Acyl carrier protein + ATP + Octanoate (n-C8:0) => AMP + Octanoyl-ACP (n-C8:0ACP) + Diphosphate  (cytosol)
   Genes: C_RS16290 and C_RS06400
   MetaNetX MNXR95148

56. Fatty-acyl-ACP hydrolase, EC 3.1.2.21
   H2O + Octanoyl-ACP (n-C8:0ACP) => Acyl carrier protein + H+ + Octanoate (n-C8:0)  (cytosol)
   Genes: C_RS02370
   MetaNetX MNXR99125

57. Enoyl-[acyl-carrier-protein] reductase (NADPH) (n-C16:1), EC 1.3.1.10
   H+ + Nicotinamide adenine dinucleotide phosphate - reduced + Trans-3-cis-9-palmitoleoyl-[acyl-carrier protein] => Cis-hexadec-9-enoyl-[acyl-carrier protein] (n-C16:1) + Nicotinamide adenine dinucleotide phosphate  (cytosol)
   Genes: C_RS08245
   MetaNetX MNXR97858

58. Fatty-acyl-ACP hydrolase, EC 3.1.2.14
   H2O + Cis-tetradec-7-enoyl-[acyl-carrier protein] (n-C14:1) => Acyl carrier protein + H+ + Tetradecenoate (n-C14:1)  (cytosol)
   Genes: C_RS02370
   MetaNetX MNXR99093

59. Enoyl-[acyl-carrier-protein] reductase (NADPH) (n-C16:0), EC 1.3.1.10
   H+ + Nicotinamide adenine dinucleotide phosphate - reduced + Trans-Hexadec-2-enoyl-[acyl-carrier protein] => Nicotinamide adenine dinucleotide phosphate + Palmitoyl-ACP (n-C16:0ACP)  (cytosol)
   Genes: C_RS08245
   MetaNetX MNXR97856

60. Enoyl-[acyl-carrier-protein] reductase (NADPH) (n-C14:0), EC 2.3.1.86
   H+ + Nicotinamide adenine dinucleotide phosphate - reduced + Trans-Tetradec-2-enoyl-[acyl-carrier protein] => Myristoyl-ACP (n-C14:0ACP) + Nicotinamide adenine dinucleotide phosphate  (cytosol)
   Genes: C_RS08245
   MetaNetX MNXR97852

61. Enoyl-[acyl-carrier-protein] reductase (NADPH) (n-C12:0), EC 2.3.1.86
   H+ + Nicotinamide adenine dinucleotide phosphate - reduced + Trans-Dodec-2-enoyl-[acyl-carrier protein] => Dodecanoyl-ACP (n-C12:0ACP) + Nicotinamide adenine dinucleotide phosphate  (cytosol)
   Genes: C_RS08245
   MetaNetX MNXR97848

62. Enoyl-[acyl-carrier-protein] reductase (NADH) (n-C10:0), EC 2.3.1.-
   H+ + Nicotinamide adenine dinucleotide - reduced + Trans-Dec-2-enoyl-[acyl-carrier protein] => Decanoyl-ACP (n-C10:0ACP) + Nicotinamide adenine dinucleotide  (cytosol)
   Genes: C_RS08245
   MetaNetX MNXR97845

63. Trans-2-decenoyl-ACP isomerase
   Trans-Dec-2-enoyl-[acyl-carrier protein] <=> Cis-dec-3-enoyl-[acyl-carrier protein] (n-C10:1)  (cytosol)
   Genes: C_RS05135
   MetaNetX MNXR104659

64. 3-oxoacyl-[acyl-carrier-protein] synthase (n-C12:1), EC 2.3.1.41
   Cis-dec-3-enoyl-[acyl-carrier protein] (n-C10:1) + H+ + Malonyl-[acyl-carrier protein] => 3-oxo-cis-dodec-5-enoyl-[acyl-carrier protein] + Acyl carrier protein + CO2  (cytosol)
   Genes: C_RS13600
   MetaNetX MNXR94956

65. 3-oxoacyl-[acyl-carrier-protein] reductase (n-C12:1), EC 1.1.1.100
   3-oxo-cis-dodec-5-enoyl-[acyl-carrier protein] + H+ + Nicotinamide adenine dinucleotide phosphate - reduced => (R)-3-hydroxy-cis-dodec-5-enoyl-[acyl-carrier protein] + Nicotinamide adenine dinucleotide phosphate  (cytosol)
   Genes: C_RS05570
   MetaNetX MNXR94943

66. 3-hydroxyacyl-[acyl-carrier-protein] dehydratase (n-C12:1), EC 4.2.1.61
   (R)-3-hydroxy-cis-dodec-5-enoyl-[acyl-carrier protein] => H2O + Trans-3-cis-5-dodecenoyl-[acyl-carrier protein]  (cytosol)
   Genes: C_RS01000 or C_RS05135
   MetaNetX MNXR94878

67. Enoyl-[acyl-carrier-protein] reductase (NADH) (n-C12:1), EC 1.3.1.9
   H+ + Nicotinamide adenine dinucleotide - reduced + Trans-3-cis-5-dodecenoyl-[acyl-carrier protein] => Cis-dodec-5-enoyl-[acyl-carrier protein] (n-C12:1) + Nicotinamide adenine dinucleotide  (cytosol)
   Genes: C_RS08245
   MetaNetX MNXR97849

68. 3-oxoacyl-[acyl-carrier-protein] synthase (n-C14:1), EC 2.3.1.41
   Cis-dodec-5-enoyl-[acyl-carrier protein] (n-C12:1) + H+ + Malonyl-[acyl-carrier protein] => 3-oxo-cis-myristol-7-eoyl-[acyl-carrier protein] + Acyl carrier protein + CO2  (cytosol)
   Genes: C_RS13600
   MetaNetX MNXR94958

69. 3-oxoacyl-[acyl-carrier-protein] reductase (n-C14:1), EC 1.1.1.100
   3-oxo-cis-myristol-7-eoyl-[acyl-carrier protein] + H+ + Nicotinamide adenine dinucleotide phosphate - reduced => (R)-3-hydroxy-cis-myristol-7-eoyl-[acyl-carrier protein] + Nicotinamide adenine dinucleotide phosphate  (cytosol)
   Genes: C_RS05570
   MetaNetX MNXR94945

70. 3-hydroxyacyl-[acyl-carrier-protein] dehydratase (n-C14:1), EC 4.2.1.61
   (R)-3-hydroxy-cis-myristol-7-eoyl-[acyl-carrier protein] => H2O + Trans-3-cis-7-myristoleoyl-[acyl-carrier protein]  (cytosol)
   Genes: C_RS05135 or C_RS01000
   MetaNetX MNXR94880

71. Enoyl-[acyl-carrier-protein] reductase (NADH) (n-C14:1), EC 1.3.1.9
   H+ + Nicotinamide adenine dinucleotide - reduced + Trans-3-cis-7-myristoleoyl-[acyl-carrier protein] => Nicotinamide adenine dinucleotide + Cis-tetradec-7-enoyl-[acyl-carrier protein] (n-C14:1)  (cytosol)
   Genes: C_RS08245
   MetaNetX MNXR97853

72. Enoyl-[acyl-carrier-protein] reductase (NADPH) (n-C14:1), EC 1.3.1.10
   H+ + Nicotinamide adenine dinucleotide phosphate - reduced + Trans-3-cis-7-myristoleoyl-[acyl-carrier protein] => Nicotinamide adenine dinucleotide phosphate + Cis-tetradec-7-enoyl-[acyl-carrier protein] (n-C14:1)  (cytosol)
   Genes: C_RS08245
   MetaNetX MNXR97854

73. Enoyl-[acyl-carrier-protein] reductase (NADPH) (n-C12:1), EC 1.3.1.10
   H+ + Nicotinamide adenine dinucleotide phosphate - reduced + Trans-3-cis-5-dodecenoyl-[acyl-carrier protein] => Cis-dodec-5-enoyl-[acyl-carrier protein] (n-C12:1) + Nicotinamide adenine dinucleotide phosphate  (cytosol)
   Genes: C_RS08245
   MetaNetX MNXR97850

74. Enoyl-[acyl-carrier-protein] reductase (NADPH) (n-C8:0), EC 2.3.1.86
   H+ + Nicotinamide adenine dinucleotide phosphate - reduced + Trans-Oct-2-enoyl-[acyl-carrier protein] => Nicotinamide adenine dinucleotide phosphate + Octanoyl-ACP (n-C8:0ACP)  (cytosol)
   Genes: C_RS08245
   MetaNetX MNXR97868

75. Enoyl-[acyl-carrier-protein] reductase (NADPH) (n-C6:0), EC 2.3.1.86
   H+ + Nicotinamide adenine dinucleotide phosphate - reduced + Trans-Hex-2-enoyl-[acyl-carrier protein] => Hexanoyl-ACP (n-C6:0ACP) + Nicotinamide adenine dinucleotide phosphate  (cytosol)
   Genes: C_RS08245
   MetaNetX MNXR97866

76. Enoyl-[acyl-carrier-protein] reductase (NADPH) (n-C4:0), EC 2.3.1.86
   But-2-enoyl-[acyl-carrier protein] + H+ + Nicotinamide adenine dinucleotide phosphate - reduced => Butyryl-ACP (n-C4:0ACP) + Nicotinamide adenine dinucleotide phosphate  (cytosol)
   Genes: C_RS08245
   MetaNetX MNXR97864

77. D-alanine-D-alanine ligase (reversible), EC 6.3.2.4
   2 D-Alanine + ATP <=> ADP + D-Alanyl-D-alanine + H+ + Phosphate  (cytosol)
   Genes: C_RS02255 or ddl
   Rhea 11226, 11224; KEGG R01150; MetaNetX MNXR95678

78. UDP-N-acetylmuramoyl-L-alanyl-D-glutamyl-meso-2,6-diaminopimeloyl-D-alanyl-D-alanine synthetase, EC 6.3.2.10
   D-Alanyl-D-alanine + ATP + UDP-N-acetylmuramoyl-L-alanyl-D-gamma-glutamyl-meso-2,6-diaminopimelate => ADP + H+ + Phosphate + UDP-N-acetylmuramoyl-L-alanyl-D-glutamyl-meso-2,6-diaminopimeloyl-D-alanyl-D-alanine  (cytosol)
   Genes: C_RS00480
   MetaNetX MNXR105094

79. Phospho-N-acetylmuramoyl-pentapeptide-transferase (meso-2,6-diaminopimelate), EC 2.7.8.13
   Undecaprenyl phosphate + UDP-N-acetylmuramoyl-L-alanyl-D-glutamyl-meso-2,6-diaminopimeloyl-D-alanyl-D-alanine => Undecaprenyl-diphospho-N-acetylmuramoyl-L-alanyl-D-glutamyl-meso-2,6-diaminopimeloyl-D-alanyl-D-alanine + UMP  (cytosol)
   Genes: C_RS00485
   MetaNetX MNXR102373

80. UDP-N-acetylglucosamine-N-acetylmuramyl-(pentapeptide)pyrophosphoryl-undecaprenol N-acetylglucosamine transferase, EC 2.4.1.227
   UDP-N-acetyl-D-glucosamine + Undecaprenyl-diphospho-N-acetylmuramoyl-L-alanyl-D-glutamyl-meso-2,6-diaminopimeloyl-D-alanyl-D-alanine => H+ + Undecaprenyl-diphospho-N-acetylmuramoyl-(N-acetylglucosamine)-L-ala-D-glu-meso-2,6-diaminopimeloyl-D-ala-D-ala + UDP  (cytosol)
   Genes: C_RS00500
   Rhea 31228, 31227; KEGG R05032, R06174; MetaNetX MNXR139325

81. Ethanolamine ammonia-lyase, EC 4.3.1.7
   Ethanolamine => Acetaldehyde + Ammonium  (cytosol)
   Genes: C_RS14125 and C_RS14130
   Rhea 15313, 15314; KEGG R00749; MetaNetX MNXR97968

82. Fatty-acid-CoA ligase (decanoate transport via vectoral Co-A coupling)
   ATP [cytosol] + Coenzyme A [cytosol] + Decanoate (n-C10:0) [periplasm] + H+ [periplasm] => AMP [cytosol] + Decanoyl-CoA (n-C10:0CoA) [cytosol] + H+ [cytosol] + Diphosphate [cytosol]
   Genes: C_RS10450 or C_RS09915
   MetaNetX MNXR99142

83. Fatty-acid-CoA thioesterase (decanoate), EC 3.1.2.2
   Decanoyl-CoA (n-C10:0CoA) + H2O => Coenzyme A + Decanoate (n-C10:0) + H+  (cytosol)
   Genes: C_RS02620
   MetaNetX MNXR99127

84. Fatty-acid-CoA ligase (dodecanoate transport via vectoral Co-A coupling)
   ATP [cytosol] + Coenzyme A [cytosol] + Dodecanoate (n-C12:0) [periplasm] + H+ [periplasm] => AMP [cytosol] + Dodecanoyl-CoA (n-C12:0CoA) [cytosol] + H+ [cytosol] + Diphosphate [cytosol]
   Genes: C_RS09915 or C_RS10450
   MetaNetX MNXR99144

85. Fatty-acid-CoA thioesterase (dodecanoate), EC 3.1.2.2
   Dodecanoyl-CoA (n-C12:0CoA) + H2O => Coenzyme A + Dodecanoate (n-C12:0) + H+  (cytosol)
   Genes: C_RS02620
   MetaNetX MNXR99128

86. Fatty-acid-CoA ligase (tetradecanoate transport via vectoral Co-A coupling)
   ATP [cytosol] + Coenzyme A [cytosol] + H+ [periplasm] + Tetradecanoate (n-C14:0) [periplasm] => AMP [cytosol] + H+ [cytosol] + Diphosphate [cytosol] + Tetradecanoyl-CoA (n-C14:0CoA) [cytosol]
   Genes: C_RS09915 or C_RS10450
   MetaNetX MNXR99147

87. Fatty-acid-CoA thioesterase (tetradecanoate), EC 3.1.2.2
   H2O + Tetradecanoyl-CoA (n-C14:0CoA) => Coenzyme A + H+ + Tetradecanoate (n-C14:0)  (cytosol)
   Genes: C_RS02620
   MetaNetX MNXR99129

88. Fatty-acid-CoA ligase (tetradecenoate transport via vectoral Co-A coupling)
   ATP [cytosol] + Coenzyme A [cytosol] + H+ [periplasm] + Tetradecenoate (n-C14:1) [periplasm] => AMP [cytosol] + H+ [cytosol] + Diphosphate [cytosol] + Tetradecenoyl-CoA (n-C14:1CoA) [cytosol]
   Genes: C_RS09915 or C_RS10450
   MetaNetX MNXR99149

89. Fatty-acid-CoA thioesterase (tetradecenoate)
   H2O + Tetradecenoyl-CoA (n-C14:1CoA) => Coenzyme A + H+ + Tetradecenoate (n-C14:1)  (cytosol)
   Genes: C_RS02620
   MetaNetX MNXR99130

90. Fatty-acid-CoA ligase (hexadecanoate transport via vectoral Co-A coupling)
   ATP [cytosol] + Coenzyme A [cytosol] + H+ [periplasm] + Hexadecanoate (n-C16:0) [periplasm] => AMP [cytosol] + H+ [cytosol] + Palmitoyl-CoA (n-C16:0CoA) [cytosol] + Diphosphate [cytosol]
   Genes: C_RS09915 or C_RS10450
   Rhea 51716, 51719; MetaNetX MNXR99155

91. Fatty-acid-CoA thioesterase (hexadecanoate), EC 3.1.2.22, 3.1.2.2
   H2O + Palmitoyl-CoA (n-C16:0CoA) => Coenzyme A + H+ + Hexadecanoate (n-C16:0)  (cytosol)
   Genes: C_RS02620
   Rhea 16648, 16645; KEGG R01274; MetaNetX MNXR99131

92. Fatty-acid-CoA ligase (hexadecenoate transport via vectoral Co-A coupling)
   ATP [cytosol] + Coenzyme A [cytosol] + H+ [periplasm] + Hexadecenoate (n-C16:1) [periplasm] => AMP [cytosol] + H+ [cytosol] + Hexadecenoyl-CoA (n-C16:1CoA) [cytosol] + Diphosphate [cytosol]
   Genes: C_RS10450 or C_RS09915
   MetaNetX MNXR99158

93. Fatty-acid-CoA thioesterase (hexadecenoate)
   H2O + Hexadecenoyl-CoA (n-C16:1CoA) => Coenzyme A + H+ + Hexadecenoate (n-C16:1)  (cytosol)
   Genes: C_RS02620
   MetaNetX MNXR99132

94. Fatty-acid-CoA ligase (octadecanoate transport via vectoral Co-A coupling)
   ATP [cytosol] + Coenzyme A [cytosol] + H+ [periplasm] + Octadecanoate (n-C18:0) [periplasm] => AMP [cytosol] + H+ [cytosol] + Diphosphate [cytosol] + Stearoyl-CoA (n-C18:0CoA) [cytosol]
   Genes: C_RS09915 or C_RS10450
   Rhea 51723, 51720; MetaNetX MNXR99167

95. Fatty-acid-CoA thioesterase (octadecanoate), EC 3.1.2.2
   H2O + Stearoyl-CoA (n-C18:0CoA) => Coenzyme A + H+ + Octadecanoate (n-C18:0)  (cytosol)
   Genes: C_RS02620
   Rhea 30142, 30140; KEGG R08174; MetaNetX MNXR99133

96. Glucosamine-1-phosphate N-acetyltransferase, EC 2.3.1.4, 2.3.1.157
   Acetyl-CoA + D-Glucosamine 1-phosphate => N-Acetyl-D-glucosamine 1-phosphate + Coenzyme A + H+  (cytosol)
   Genes: C_RS21950
   MetaNetX MNXR99841

97. UDP-N-acetylglucosamine diphosphorylase, EC 2.7.7.23
   N-Acetyl-D-glucosamine 1-phosphate + H+ + UTP => Diphosphate + UDP-N-acetyl-D-glucosamine  (cytosol)
   Genes: C_RS21950
   MetaNetX MNXR105033

98. UDP-N-acetylglucosamine:undecaprenylphosphate N-acetylglucosamine -1-phosphate transferase
   UDP-N-acetyl-D-glucosamine + Undecaprenyl phosphate => UMP + Undecaprenyl diphospho N-acetyl-glucosamine  (cytosol)
   Genes: C_RS22205
   MetaNetX MNXR95251

99. UDP-N-acetyl-D-mannosaminuronic acid transferase, EC 2.4.1.180
   UDP-N-acetyl-D-mannosaminouronate + Undecaprenyl diphospho N-acetyl-glucosamine => H+ + UDP + Undecaprenyl-diphospho-N-acetylglucosamine-N-acetylmannosaminuronate  (cytosol)
   Genes: C_RS22260
   Rhea 28367, 28369; KEGG R04477; MetaNetX MNXR95274

100. DTDP-N-4-acetamido-4,6-dideoxy-D-galactose transferase, EC 2.4.1.325
   DTDP-4-acetamido-4,6-dideoxy-D-galactose + Undecaprenyl-diphospho-N-acetylglucosamine-N-acetylmannosaminuronate => DTDP + H+ + Undecaprenyl-diphospho N-acetylglucosamine-N-acetylmannosaminuronate-N-acetamido-4,6-dideoxy-D-galactose  (cytosol)
   Genes: C_RS22250
   MetaNetX MNXR95151

101. UDP-N-acetylglucosamine 1-carboxyvinyltransferase, EC 2.5.1.7
   Phosphoenolpyruvate + UDP-N-acetyl-D-glucosamine => Phosphate + UDP-N-acetyl-3-O-(1-carboxyvinyl)-D-glucosamine  (cytosol)
   Genes: C_RS18720
   Rhea 18681, 18682; KEGG R00660; MetaNetX MNXR105032

102. UDP-N-acetylenolpyruvoylglucosamine reductase, EC 1.3.1.98
   H+ + Nicotinamide adenine dinucleotide phosphate - reduced + UDP-N-acetyl-3-O-(1-carboxyvinyl)-D-glucosamine => Nicotinamide adenine dinucleotide phosphate + UDP-N-acetylmuramate  (cytosol)
   Genes: C_RS23330
   Rhea 12251, 12250; KEGG R03192; MetaNetX MNXR141027

103. UDP-N-acetylmuramoyl-L-alanine synthetase, EC 6.3.2.8
   L-Alanine + ATP + UDP-N-acetylmuramate => ADP + H+ + Phosphate + UDP-N-acetylmuramoyl-L-alanine  (cytosol)
   Genes: C_RS00505
   Rhea 23372, 23374; KEGG R03193; MetaNetX MNXR141024

104. UDP-N-acetylmuramoyl-L-alanyl-D-glutamate synthetase, EC 6.3.2.9
   ATP + D-Glutamate + UDP-N-acetylmuramoyl-L-alanine => ADP + H+ + Phosphate + UDP-N-acetylmuramoyl-L-alanyl-D-glutamate  (cytosol)
   Genes: murD
   Rhea 16430, 16429; KEGG R02783; MetaNetX MNXR105038

105. UDP-N-acetylmuramoyl-L-alanyl-D-glutamyl-meso-2,6-diaminopimelate synthetase, EC 6.3.2.13
   Meso-2,6-Diaminoheptanedioate + ATP + UDP-N-acetylmuramoyl-L-alanyl-D-glutamate => ADP + H+ + Phosphate + UDP-N-acetylmuramoyl-L-alanyl-D-gamma-glutamyl-meso-2,6-diaminopimelate  (cytosol)
   Genes: C_RS00475
   MetaNetX MNXR105013

106. UDP-N-acetylglucosamine 2-epimerase, EC 5.1.3.14
   UDP-N-acetyl-D-glucosamine <=> UDP-N-acetyl-D-mannosamine  (cytosol)
   Genes: C_RS22215
   Rhea 17214, 17215; KEGG R00420; MetaNetX MNXR141025

107. UDP-N-acetyl-D-mannosamine oxidoreductase, EC 1.1.1.336
   H2O + 2 Nicotinamide adenine dinucleotide + UDP-N-acetyl-D-mannosamine => 3 H+ + 2 Nicotinamide adenine dinucleotide - reduced + UDP-N-acetyl-D-mannosaminouronate  (cytosol)
   Genes: wecC
   Rhea 25782, 25780; KEGG R03317; MetaNetX MNXR141283

108. UTP-glucose-1-phosphate uridylyltransferase (irreversible), EC 2.7.7.9, 2.7.7.64
   D-Glucose 1-phosphate + H+ + UTP => Diphosphate + UDPglucose  (cytosol)
   Genes: C_RS07955
   Rhea 19889, 19892; KEGG R00289; MetaNetX MNXR143121

109. UDPglucose 6-dehydrogenase, EC 1.1.1.22
   H2O + 2 Nicotinamide adenine dinucleotide + UDPglucose => 3 H+ + 2 Nicotinamide adenine dinucleotide - reduced + UDP-D-glucuronate  (cytosol)
   Genes: C_RS12125
   Rhea 23598, 23599; KEGG R00286; MetaNetX MNXR141783

110. Glucose-1-phosphate thymidylyltransferase, EC 2.7.7.24
   DTTP + D-Glucose 1-phosphate + H+ => DTDPglucose + Diphosphate  (cytosol)
   Genes: C_RS22230
   Rhea 15226, 15227; KEGG R02328; MetaNetX MNXR99846

111. DTDPglucose 4,6-dehydratase, EC 4.2.1.46
   DTDPglucose => DTDP-4-dehydro-6-deoxy-D-glucose + H2O  (cytosol)
   Genes: C_RS22225
   Rhea 17221, 17222; KEGG R06513; MetaNetX MNXR104761

112. DTDP-4-amino-4,6-dideoxy-D-glucose transaminase, EC 2.6.1.59
   DTDP-4-dehydro-6-deoxy-D-glucose + L-Glutamate => 2-Oxoglutarate + DTDP-4-amino-4,6-dideoxy-D-galactose  (cytosol)
   Genes: C_RS22240
   Rhea 28633, 28632; KEGG R04438; MetaNetX MNXR104758

113. DTDP-4-amino-4,6-dideoxy-D-glucose acetyltransferase, EC 2.3.1.210
   Acetyl-CoA + DTDP-4-amino-4,6-dideoxy-D-galactose => Coenzyme A + DTDP-4-acetamido-4,6-dideoxy-D-galactose + H+  (cytosol)
   Genes: C_RS22235
   Rhea 34445, 34443; KEGG R10142; MetaNetX MNXR104757

114. Glutamine-fructose-6-phosphate transaminase, EC 2.6.1.16
   D-Fructose 6-phosphate + L-Glutamine => D-Glucosamine 6-phosphate + L-Glutamate  (cytosol)
   Genes: C_RS21945
   MetaNetX MNXR100107

115. Phosphoglucosamine mutase, EC 5.4.2.10
   D-Glucosamine 1-phosphate <=> D-Glucosamine 6-phosphate  (cytosol)
   Genes: C_RS18655
   Rhea 23427, 23425; KEGG R02060; MetaNetX MNXR102526

116. Glutamate racemase, EC 5.1.1.3
   D-Glutamate <=> L-Glutamate  (cytosol)
   Genes: C_RS23305
   Rhea 12813, 12814; KEGG R00260; MetaNetX MNXR100288

117. Myo-inositol 1-phosphatase, EC 3.1.3.25
   H2O + 1D-myo-Inositol 1-phosphate => Myo-Inositol + Phosphate  (cytosol)
   Genes: C_RS14520
   Rhea 27670, 27671; KEGG R01185; MetaNetX MNXR101570

118. Undecaprenyl-diphosphatase
   H2O + Undecaprenyl diphosphate => H+ + Phosphate + Undecaprenyl phosphate  (cytosol)
   Genes: C_RS04380 or C_RS08185 or C_RS18105
   Rhea 17069, 17070; MetaNetX MNXR105042

119. Undecaprenyl phosphate 4-amino-4-deoxy L-arabinose synthase
   Undecaprenyl phosphate + Uridine 5''-diphospho-{beta}-4-deoxy-4-amino-L-arabinose => Undecaprenyl phosphate-4-amino-4-deoxy-L-arabinose + UDP  (cytosol)
   Genes: C_RS13270
   MetaNetX MNXR105134

120. Undecaprenyl-diphosphatase (periplasm)
   H2O + Undecaprenyl diphosphate => H+ + Phosphate + Undecaprenyl phosphate  (periplasm)
   Genes: C_RS08185 or C_RS18105 or C_RS04380
   Rhea 17069, 17070; MetaNetX MNXR105042

121. Fatty-acid-CoA ligase (octadecenoate transport via vectoral Co-A coupling)
   ATP [cytosol] + Coenzyme A [cytosol] + H+ [periplasm] + Octadecenoate (n-C18:1) [periplasm] => AMP [cytosol] + H+ [cytosol] + Octadecenoyl-CoA (n-C18:1CoA) [cytosol] + Diphosphate [cytosol]
   Genes: C_RS10450 or C_RS09915
   MetaNetX MNXR99173

122. Fatty-acid-CoA thioesterase (octadecenoate)
   H2O + Octadecenoyl-CoA (n-C18:1CoA) => Coenzyme A + H+ + Octadecenoate (n-C18:1)  (cytosol)
   Genes: C_RS02620
   MetaNetX MNXR99134

123. Fatty-acid-CoA ligase (hexanoate transport via vectoral Co-A coupling)
   ATP [cytosol] + Coenzyme A [cytosol] + H+ [periplasm] + Hexanoate (n-C6:0) [periplasm] => AMP [cytosol] + H+ [cytosol] + Hexanoyl-CoA (n-C6:0CoA) [cytosol] + Diphosphate [cytosol]
   Genes: C_RS10450 or C_RS09915
   MetaNetX MNXR99204

124. Fatty-acid-CoA thioesterase (hexanoate)
   H2O + Hexanoyl-CoA (n-C6:0CoA) => Coenzyme A + H+ + Hexanoate (n-C6:0)  (cytosol)
   Genes: C_RS02620
   MetaNetX MNXR99139

125. Fatty-acid-CoA ligase (octanoate transport via vectoral Co-A coupling)
   ATP [cytosol] + Coenzyme A [cytosol] + H+ [periplasm] + Octanoate (n-C8:0) [periplasm] => AMP [cytosol] + H+ [cytosol] + Octanoyl-CoA (n-C8:0CoA) [cytosol] + Diphosphate [cytosol]
   Genes: C_RS10450 or C_RS09915
   Rhea 51824, 51825; MetaNetX MNXR99206

126. Fatty-acid-CoA thioesterase (octanoate)
   H2O + Octanoyl-CoA (n-C8:0CoA) => Coenzyme A + H+ + Octanoate (n-C8:0)  (cytosol)
   Genes: C_RS02620
   Rhea 30143, 30144; MetaNetX MNXR99140

127. GDP-4-dehydro-6-deoxy-D-mannose epimerase, EC 5
   GDP-4-dehydro-6-deoxy-D-mannose => GDP-4-oxo-L-fucose  (cytosol)
   Genes: C_RS12230
   MetaNetX MNXR100087

128. GDP-4-oxo-L-fucose reductase, EC 1.1.1.271
   GDP-4-oxo-L-fucose + H+ + Nicotinamide adenine dinucleotide phosphate - reduced => GDP-L-fucose + Nicotinamide adenine dinucleotide phosphate  (cytosol)
   Genes: C_RS12230
   MetaNetX MNXR100393

129. GDP-mannose mannosyl hydrolase
   GDP-D-mannose + H2O => GDP + H+ + D-Mannose  (cytosol)
   Genes: C_RS12225
   Rhea 28102, 28104; MetaNetX MNXR100091

130. GDP-mannose phyrophosphatase, EC 3.6.1.-, 3.6.1.21
   GDP-D-mannose + H2O => GMP + 2 H+ + D-Mannose 1-phosphate  (cytosol)
   Genes: C_RS14215
   Rhea 27981, 27980; KEGG R00881; MetaNetX MNXR100092

131. Mannose-1-phosphate guanylyltransferase (GDP), EC 2.7.7.22
   GDP + H+ + D-Mannose 1-phosphate => GDP-D-mannose + Phosphate  (cytosol)
   Genes: C_RS12215
   Rhea 12906, 12908; KEGG R00883; MetaNetX MNXR101376

132. GDP-D-mannose dehydratase, EC 4.2.1.47
   GDP-D-mannose => GDP-4-dehydro-6-deoxy-D-mannose + H2O  (cytosol)
   Genes: C_RS12235
   Rhea 23823, 23822; KEGG R00888; MetaNetX MNXR100377

Genes: C_RS22250, C_RS05570, C_RS06405, C_RS05135, C_RS01000, C_RS13600, C_RS16290, C_RS06400, C_RS22205, C_RS22260, C_RS02255, ddl, C_RS08245, C_RS14125, C_RS14130, C_RS02370, C_RS02620, C_RS10450, C_RS09915, C_RS21950, C_RS07955, C_RS22230, C_RS12230, C_RS12225, C_RS14215, C_RS21945, C_RS12235, C_RS23305, C_RS12215, C_RS14520, C_RS18655, C_RS00485, C_RS22235, C_RS22240, C_RS22225, C_RS18720, C_RS00500, C_RS04380, C_RS08185, C_RS18105, C_RS00475, wecC, C_RS22215, murD, C_RS00505, C_RS23330, C_RS12125, C_RS00480, C_RS13270

Subsystem: Cell Envelope Biosynthesis